iCstrKCNa01FB23 (BioModels MODEL2304270005): Glucosinolate biosynthesis
Organism: Corynebacterium striatum
3 reactions and 1 gene.

1. Isoleucine transaminase (ILETA), EC 2.6.1.42
   2-Oxoglutarate + L-Isoleucine ⇌ (S)-3-Methyl-2-oxopentanoate + L-Glutamate  (cytosol)
   Genes: WP_086892372

2. Leucine transaminase (LEUTA), EC 2.6.1.67
   2-Oxoglutarate + L-Leucine ⇌ 4-Methyl-2-oxopentanoate + L-Glutamate  (cytosol)
   Genes: WP_086892372

3. Valine transaminase (VALTA), EC 2.6.1.6
   2-Oxoglutarate + L-Valine ⇌ 3-Methyl-2-oxobutanoate + L-Glutamate  (cytosol)
   Genes: WP_086892372